Causal activity model. Organism: Danio rerio.

1. activity of foxj1a [mutant phenotype: PMID 30612902]
   is causally upstream of or within cilium assembly [mutant phenotype: PMID 30612902]
2. activity of foxj1a [mutant phenotype: PMID 30612902]
   is causally upstream of or within cerebrospinal fluid circulation [mutant phenotype: PMID 30612902]
3. activity of dnaaf19 [mutant phenotype: PMID 30612902]
   is causally upstream of or within cilium assembly [mutant phenotype: PMID 30612902]
4. activity of dnaaf19 [mutant phenotype: PMID 30612902]
   is causally upstream of or within cerebrospinal fluid circulation [mutant phenotype: PMID 30612902]
5. activity of ift54 [mutant phenotype: PMID 30612902]
   is causally upstream of or within cilium assembly [mutant phenotype: PMID 30612902]
6. activity of ift54 [mutant phenotype: PMID 30612902]
   is causally upstream of or within cerebrospinal fluid circulation [mutant phenotype: PMID 30612902]
7. activity of ift88 [mutant phenotype: PMID 30612902]
   is causally upstream of or within cilium assembly [mutant phenotype: PMID 30612902]
8. activity of ift88 [mutant phenotype: PMID 30612902]
   is causally upstream of or within cerebrospinal fluid circulation [mutant phenotype: PMID 30612902]

Gene products: dnaaf19, foxj1a, ift54, ift88

Model: ZDB-PUB-190108-3 foxj1a Drer